CD209 (DC-SIGN) signaling

Organism: Homo sapiens
Source: Reactome R-HSA-5621575

CD209 (also called as DC-SIGN (DC-specific intracellular adhesion molecule-3-grabbing non-integrin)) is a type II transmembrane C-type lectin receptor preferentially expressed on dendritic cells (DCs). CD209 functions as a pattern recognition receptor (PRR) that recognises several microorganisms and pathogens, contributing to generation of pathogen-tailored immune responses (Gringhuis & Geijtenbeek 2010, den Dunnen et al. 2009, Svajger et al. 2010). CD209 interacts with different mannose-expressing pathogens such as Mycobacterium tuberculosis and HIV-1 (Gringhuis et al. 2007, Geijtenbeek et al. 2000a). It also acts as an adhesion receptor that interacts with ICAM2 (intracellular adhesion molecule-2) on endothelial cells and ICAM3 on T cells (Geijtenbeek et al. 2000b,c).
CD209 functions not only as an independent PRR, but is also implicated in the modulation of Toll-like receptor (TLR) signaling at the level of the transcription factor NF-kB (Gringhuis et al. 2009). CLEC7A (Dectin-1) and CD209 (DC-SIGN) signalling modulates Toll-like receptor (TLR) signalling through the kinase RAF1 that is independent of the SYK pathway but integrated with it at the level of NF-kB activation. The activation of RAF1 by CLEC7A or CD209 does not lead to activation of extracellular signal-regulated kinase 1 (ERK1)/2 or Mitogen-activated protein kinase kinase 1 (MEK1)/2 but leads to the phosphorylation and subsequent acetylation of RELA (p65). RELA phosphorylated on S276 not only positively regulates the activity of p65 through acetylation of p65, but also represses RELB activity by sequestering active RELB into inactive p65-RELB dimers that do not bind DNA (Gringhuis et al. 2007, Svajger et al. 2010, Jacque et al. 2005). RAF1-dependent signaling pathway is crucial in dectin-1 mediated immunity as it modulates both the canonical (promoting p65 phosphorylation and acetylation) and non-canonical (forming inactive p65-RELB dimers) NK-kB activation.
PMID: 10721995, 17462920, 10721994, 11017109, 18998127, 20816209, 18772280

Part of: C-type lectin receptors (CLRs)

Steps, following the curated links (steps without a link are placed after those that make their inputs):

Reaction 1: CD209 binds ManLAM
Inputs: ManLAM + CD209
Outputs: CD209:ManLAM
Location: plasma membrane
CD209 (DC-SIGN) interacts with pathogens through either mannose or fucose containing glycans. It interacts with mannose capped cell-wall component of Mycobacterium tuberculosis ManLAM (lipoarabinomannan). The carbohydrate recognition domain (CRD) of CD209 recognizes Man-LAM and lipomannans and the amount of Man-LAM determines the binding strength. The interaction of ManLAM and CD209 leads to the activation of serine/threonine kinase RAF1 and increases the production of the immunosuppressive cytokine interleukin 6 (IL6), IL10 and IL12 in the presence of Toll like receptor stimulation (Geijtenbeek et al. 2003, Gringhuis et al. 2007 & 2009).
Where:
  ManLAM = lipoarabinomannan
  CD209:ManLAM = complex of ManLAM, CD209
PMID: 12515809, 17462920, 19122653
Leads to: step 2

Reaction 2: CD209 activate GTPase RAS
Inputs: p21 RAS:GDP [plasma membrane] + GTP [cytosol]
Outputs: GDP [cytosol] + p21 RAS:GTP [plasma membrane]
Activators (+): CD209:ManLAM [plasma membrane]
Both CLEC7A (Dectin-1) and CD209 (DC-SIGN) modulates Toll-like receptor signalling by activating RAF1 which in turn induces the phosphorylation of p65 (RELA) subunit leading to the modification of p50/p65 NF-kB dimer (Gringhuis et al. 2007 & 2009). Gringhuis et al. demonstrated that CD209 (DC-SIGN) stimulated by ManLAM (lipoarabinomannan) activates the small GTPase RAS. Immunoblotting detected active RAS in dendritic cells when induced by ManLAM (Gringhuis et al. 2007). RAF1 is recruited to the membrane through an interaction with the active form of RAS.
Where:
  p21 RAS:GDP = complex of GDP, mature p21 RAS
  mature p21 RAS = any of S-Farn-Me-PalmS KRAS4A, S-Farn-Me PalmS NRAS, S-Farn-Me-2xPalmS HRAS, S-Farn-Me KRAS4B
  S-Farn-Me-PalmS KRAS4A: with S-farnesyl-L-cysteine methyl ester at 186, S-palmitoyl-L-cysteine at 180
  S-Farn-Me PalmS NRAS: with S-farnesyl-L-cysteine methyl ester at 186, S-palmitoyl-L-cysteine at 181
  S-Farn-Me-2xPalmS HRAS: with S-farnesyl-L-cysteine methyl ester at 186, S-palmitoyl-L-cysteine at 181, S-palmitoyl-L-cysteine at 184
  S-Farn-Me KRAS4B: with S-farnesyl-L-cysteine methyl ester at 185
  p21 RAS:GTP = complex of GTP, mature p21 RAS
PMID: 17462920
Leads to: step 3

Reaction 3: RAF1 binds p21 RAS:GTP
Inputs: p21 RAS:GTP [plasma membrane] + RAF1 [cytosol]
Outputs: p21 RAS:GTP:RAF1 [plasma membrane]
Upon CLEC7A (Dectin-1) and CD209 (DC-SIGN) activation, RAF1 translocates to the membrane through interaction with the active form of RAS. This interaction induces a conformational change in RAF1 and is required for RAF1 activation (Gringhuis et al. 2007, Wellbrock et al. 2004).
Where:
  p21 RAS:GTP:RAF1 = complex of p21 RAS:GTP, RAF1
PMID: 7517401, 15520807, 17462920
Leads to: step 4

Reaction 4: PAK phosphorylates p21 RAF1 on S338
Inputs: p21 RAS:GTP:RAF1 [plasma membrane] + ATP [cytosol]
Outputs: ADP [cytosol] + p21 RAS:GTP:p-S338-RAF1 [plasma membrane]
Catalyst: PAK1,2,3 [cytosol], protein serine/threonine kinase activity (EC 2.7.11.-)
RAF regulation is highly complex and is not solely mediated by conformational changes but also requires phosphorylation. Several phosphorylation sites on RAF1 have been identified that are involved in its kinase activity. Two of these phosphorylation sites are serine 338 (S338) and tyrosine 340 and 341 (Y340/341). Gringhuis et al. demonstrated that ManLAM activation of CD209 (DC-SIGN) results in induced phosphorylation of RAF1 on S338 and Y340/341. The phosphorylation of S338 is mediated by p21-activated kinases (PAK). Inhibition of Rho GTPases with toxin B blocks CD209 induced phosphorylation of RAF1on S338 (Gringhuis et al. 2007, Wellbrock et al. 2004).
Where:
  p21 RAS:GTP:p-S338-RAF1 = complex of p-S338-RAF1, p21 RAS:GTP
  p-S338-RAF1: with O-phospho-L-serine at 338
  PAK1,2,3 = any of PAK1, PAK2, PAK3
PMID: 20363321, 15520807, 17462920
Leads to: step 5

Reaction 5: SFKs phosphorylates RAF1 on Y340,Y341
Inputs: p21 RAS:GTP:p-S338-RAF1 [plasma membrane] + 2 ATP [cytosol]
Outputs: p21 RAS:GTP:p-S338,Y340,Y341-RAF1 [plasma membrane] + 2 ADP [cytosol]
Catalyst: FYN, LYN [cytosol], protein tyrosine kinase activity (EC 2.7.10.2)
Phosphorylation of tyrosine 340, 341 (Y340,341) on RAF1 in response to CD209 (DC-SIGN) signalling depends on yet unidentified members of the Src family of tyrosine kinases (SFKs). In imunoprecipitation studies, CD209 from lipid rafts of dendritic cells was found to co-precipitate with LYN, a member of the SFK, as well as with SYK tyrosine kinase, indicating their possible involvement in DC-SIGN signalling (Caparros et al. 2006, Svajger et al. 2010).
Where:
  p21 RAS:GTP:p-S338,Y340,Y341-RAF1 = complex of p-S338,Y340,Y341-RAF1, p21 RAS:GTP
  p-S338,Y340,Y341-RAF1: with O-phospho-L-serine at 338, O4'-phospho-L-tyrosine at 340, O4'-phospho-L-tyrosine at 341
  FYN, LYN = any of Fyn, LYN
PMID: 16434485, 20363321
Leads to: step 6

Reaction 6: Protein kinase A (PKA) and RPS6KA5 (MSK1) phosphorylates p65 (RELA) subunit
Inputs: NF-kB complex + ATP
Outputs: ADP + p50-p-S276-p65
Location: nucleoplasm
Catalyst: RPS6KA5(MSK1/SAPK1):PKA catalytic subunits, protein serine/threonine kinase activity (EC 2.7.11.-)
Protein kinase A (PKA/PRKACA) and Ribosomal protein S6 kinase alpha-5 (RPS6KA5/MSK1/SAPK1) phosphorylate serine 276 (S276) in the Rel homology domain (RHD) of nuclear p65 subunit RELA (Yoon et al. 2008, Reber et al. 2009). Few other phosphorylation sites (S311, S529 and S536) have also been proposed in RELA (Duran et al. 2003) note: in this reaction we are showing only S276 phosphorylation)). Phosphorylation of RELA subunit enhances the association of RELA with p300 and this is a prerequisite for later NF-kB modification by histone acetyltransferases (HATs) p300/CBP. Phosphorylation of RELA also cross-regulates CLEC7A (dectin-1) mediated non-canonical NF-kB pathway by forming inactive p65 and RELB dimers, that cannot bind DNA.
Where:
  NF-kB complex = complex of RELA, NFkB1 p50
  p50-p-S276-p65 = complex of p-S276-RELA, NFkB1 p50
  p-S276-RELA: with O-phospho-L-serine at 276
  RPS6KA5(MSK1/SAPK1):PKA catalytic subunits = any of PKA catalytic subunits, RPS6KA5
  PKA catalytic subunits = any of PRKACA, PRKACB, PRKACG
PMID: 20363321, 12881425, 17462920, 19521399, 19197368, 19122653, 16192349, 18385332, 12628924
Leads to: step 7, step 9

Reaction 7: CBP and p300 binds NF-kB complex
Inputs: p50-p-S276-p65 + CBP/p300
Outputs: NFKB1:p-S276-RELA:p300/CBP
Location: nucleoplasm
The phosphorylation of p65 subunit has been shown to be important for RELA transcriptional activity. Once phosphorylated RELA/p65 has been shown to recruit transcriptional coactivators CREB binding protein (CBP) and p300 (Chen at al. 2002). The association between CBP/p300 and NF-kB p65 occurs through RHD (Rel homology domain) and C-terminal transactivation domain (Zong et al. 1998). Both p300 and CBP contain a histone acetyltransferase (HAT) enzymatic activity that regulates gene expression through acetylation of RELA, and promoter proximal nucleosomal histones, resulting in increased accessibility of the DNA for other essential regulators (Kalkhoven 2004).
Where:
  CBP/p300 = any of CREBBP, EP300
  NFKB1:p-S276-RELA:p300/CBP = complex of p50-p-S276-p65, CBP/p300
PMID: 15313412, 9660950, 12456660
Leads to: step 8

Reaction 8: p300 acetylates RELA subunit
Inputs: NFKB1:p-S276-RELA:p300/CBP + 5 Ac-CoA
Outputs: 5 CoA + NFKB1:p-S276,5AcK-RELA:p300/CBP
Location: nucleoplasm
Catalyst: NFKB1:p-S276-RELA:p300/CBP, acetyltransferase activity (active unit: CBP/p300) (EC 2.3.1)
Acetylation of RELA/p65 subunit differentially regulates distinct biological activities of the NF-kB transcription factor complex. The acetylation enables increased DNA binding and transcriptional activity by NF-kB, leading to up-regulated IL6 (interleukin 6), IL10, IL12p35, IL12p40 and IL23p19 production (Geijtenbeek and Gringhuis 2009). Acetyltransferases p300 and CBP are involved in the acetylation of RELA on multiple sites including lysines 122, 123, 218, 221 and 310. Acetylation of lysine 221 by p300/CBP increases the DNA binding affinity of RELA for the IkB enhancer and, together with acetylation of lysine 218, impairs assembly of RELA with newly synthesized IkBalpha, which shuttles in and out of the nucleus. Acetylation of lysine 310 does not modulate DNA binding or IkBalpha assembly but markedly enhances the transcriptional activity of NF-kB (Chen et al. 2002, 2005).
Where:
  Ac-CoA = acetyl-CoA(4-)
  CoA = coenzyme A(4-)
  NFKB1:p-S276,5AcK-RELA:p300/CBP = complex of CBP/p300, p50:p-S276,5AcK-p65
  p50:p-S276,5AcK-p65 = complex of NFkB1 p50, p-S276,5xAcK-RELA
  p-S276,5xAcK-RELA: with O-phospho-L-serine at 276, N6-acetyl-L-lysine at 122, N6-acetyl-L-lysine at 123, N6-acetyl-L-lysine at 218, N6-acetyl-L-lysine at 221, N6-acetyl-L-lysine at 310
PMID: 19521399, 16135789, 12456660

Reaction 9: p-S276-RELA binds RELB
Inputs: RELB + p-S276-RELA
Outputs: p-276S-p65:RELB
Location: nucleoplasm
Phosphorylated RELA besides undergoing further acetylation by the histone acetyltransferases (HATs) CBP and p300 also forms a complex with RELB to form inactive RELA-RELB dimers that cannot bind DNA. Because RELB requires p50 or p52 as a dimerization partner to bind DNA, it is possible that sequestration of RELB from its complex partners p50 and p52 by RELA might account for the lack of RELB DNA binding. RELA-RELB dimers have important regulatory consequences on dectin-1 mediated non-canonical NF-kB pathway. Inactive p65-RELB dimers blocks binding of RELB-p52 to the promoters of the chemokine genes CCL17 (CC-chemokine ligand 17) and CCL22, thereby blocking chemokine expression (Gringhuis et al. 2009).
Where:
  p-276S-p65:RELB = complex of RELB, p-S276-RELA
PMID: 19122653

Reaction 10: CD209 binds ICAM2
Inputs: ICAM2 + CD209
Outputs: CD209:ICAM2
Location: plasma membrane
CD209 (DC-SIGN) acts as an adhesion molecule and besides foreign antigens (Ags), it binds to a number of endogenous ligands, particularly to intracellular adhesion molecule 2 (ICAM2) on endothelial cells. This CD209-ICAM2 interaction regulates chemokine-induced transmigration of dendritic cells across both resting and activated endothelium (Geijtenbeek et al. 2000).
Where:
  CD209:ICAM2 = complex of ICAM2, CD209
PMID: 11017109

Reaction 11: CD209 binds ICAM3
Inputs: 2 Ca2+ [extracellular region] + CD209 [plasma membrane] + ICAM3 [plasma membrane]
Outputs: CD209:ICAM3:Ca+2 [plasma membrane]
Contact between dendritic cells (DC) and resting T cells is essential to initiate a primary immune response. CD209 binds the intracellular adhesion molecule 3 (ICAM3) with very high affinity. CD209 interacts primarily with the immunoglobulin (Ig)-like second domain of ICAM2 and ICAM3. CD209-ICAM3 interaction mediates clustering of DCs with naive T cells forming a DC-T cell synapse (Geijtenbeek et al. 2000). CD209 binding to ICAM3 is calcium dependent, and CD209 CRD (carbohydrate recognition domain) binds two Ca2+ ions, one essential for tertiary structure and the other for coordinating ligand binding (Feinberg et al. 2001, Svajger et al. 2010).
Where:
  CD209:ICAM3:Ca+2 = complex of 2 Ca2+, CD209, ICAM3
PMID: 11739956, 17462920, 10721994

Genes (21): CD209, CREBBP, EP300, FYN, HRAS, ICAM2, ICAM3, KRAS, LYN, NFKB1, NRAS, PAK1, PAK2, PAK3, PRKACA, PRKACB, PRKACG, RAF1, RELA, RELB, RPS6KA5